UDP-N-acetyl-alpha-D-glucosamine biosynthesis in Bacillus cytotoxicus (strain DSM 22905 / CIP 110041 / 391-98 / NVH 391-98)

Class: Nucleotide-sugar biosynthesis

Sub-pathway: N-acetyl-alpha-D-glucosamine 1-phosphate from alpha-D-glucosamine 6-phosphate (route II)
Step 2 of 2: Bifunctional protein GlmU, gene glmU (Bcer98_0044), UniProt A7GJW1, EC 2.7.7.23, 2.3.1.157
  alpha-D-glucosamine 1-phosphate + acetyl-CoA = N-acetyl-alpha-D-glucosamine 1-phosphate + CoA + H(+) [RHEA:13725]
  N-acetyl-alpha-D-glucosamine 1-phosphate + UTP + H(+) = UDP-N-acetyl-alpha-D-glucosamine + diphosphate [RHEA:13509]
  Cofactors: Mg(2+)
  Location: Cytoplasm
  Function: Catalyzes the last two sequential reactions in the de novo biosynthetic pathway for UDP-N-acetylglucosamine (UDP-GlcNAc). The C-terminal domain catalyzes the transfer of acetyl group from acetyl coenzyme A to glucosamine-1-phosphate (GlcN-1-P) to produce N-acetylglucosamine-1-phosphate (GlcNAc-1-P), which is converted into UDP-GlcNAc by the transfer of uridine 5-monophosphate (from uridine 5-triphosphate), a reaction catalyzed by the N-terminal domain.
  Evidence for the pathway: by sequence model

Sub-pathway: UDP-N-acetyl-alpha-D-glucosamine from N-acetyl-alpha-D-glucosamine 1-phosphate
Step 1 of 1: Bifunctional protein GlmU, gene glmU (Bcer98_0044), UniProt A7GJW1, EC 2.7.7.23, 2.3.1.157
  alpha-D-glucosamine 1-phosphate + acetyl-CoA = N-acetyl-alpha-D-glucosamine 1-phosphate + CoA + H(+) [RHEA:13725]
  N-acetyl-alpha-D-glucosamine 1-phosphate + UTP + H(+) = UDP-N-acetyl-alpha-D-glucosamine + diphosphate [RHEA:13509]
  Cofactors: Mg(2+)
  Location: Cytoplasm
  Function: Catalyzes the last two sequential reactions in the de novo biosynthetic pathway for UDP-N-acetylglucosamine (UDP-GlcNAc). The C-terminal domain catalyzes the transfer of acetyl group from acetyl coenzyme A to glucosamine-1-phosphate (GlcN-1-P) to produce N-acetylglucosamine-1-phosphate (GlcNAc-1-P), which is converted into UDP-GlcNAc by the transfer of uridine 5-monophosphate (from uridine 5-triphosphate), a reaction catalyzed by the N-terminal domain.
  Evidence for the pathway: by sequence model
